Xylene degradation in Acinetobacter baumannii ATCC 17978
Subsystem of iACB23LX: Novel high-quality model of A. baumannii ATCC 17978 (BioModels MODEL2309120001), a genome-scale metabolic model of Acinetobacter baumannii ATCC 17978. It holds 3 reactions.

1. 4-hydroxy-2-oxopentanoate aldolase(p-xylene) (HOPNTAL2), EC 4.1.2.n4, 4.1.3.39, 4.1.3.43
   4-Hydroxy-2-oxohexanoic acid -> Propanal + Pyruvate  (cytosol)

2. 2-oxopent-4-enoate hydratase (OP4ENH), EC 4.2.1.80
   H2O + 2-Oxopent-4-enoate -> 4-Hydroxy-2-oxopentanoate  (cytosol)

3. 4-hydroxy-2-oxopentanoate aldolase (HOPNTAL), EC 4.1.2.n4, 4.1.3.39
   4-Hydroxy-2-oxopentanoate -> Acetaldehyde + Pyruvate  (cytosol)